Glycan: 1,4-beta-D-Glucan
KEGG glycan G10481
Also called: 1,4-beta-Glucan; Cellulose; (Glc)1 (*)2

Properties:
* Composition: (Glc)1 (*)2

Reactions:
* 1,4-beta-D-Glucan(n) + Orthophosphate <=> 1,4-beta-D-Glucan(n-1) + D-Glucose 1-phosphate (R06022, EC 2.4.1.49)
* 1,4-beta-D-Glucan(n) + UDP-D-glucose <=> 1,4-beta-D-Glucan(n+1) + UDP (R06023, EC 2.4.1.12)
* 1,4-beta-D-Glucan(n+1) + GDP <=> 1,4-beta-D-Glucan(n) + GDP-glucose (R06030, EC 2.4.1.29)
* 1,4-beta-D-Glucan(n+1) + H2O <=> 1,4-beta-D-Glucan(n) + beta-D-Glucose (R06077, EC 3.2.1.21)
* 1,4-beta-D-Glucan(n+2) + H2O <=> 1,4-beta-D-Glucan(n) + Cellobiose (R06200, EC 3.2.1.4, 3.2.1.91)

Classification:
* Compounds with biological roles > Carbohydrates > Polysaccharides > Homopolysaccharides

Comment:
* Same as: C00760 D00093

Cross-references:
* GlyTouCan: G75830OM

References:
* Herring AM et al. A novel method for the templated synthesis of homogeneous samples of hollow carbon nanospheres from cellulose chars. J Am Chem Soc 125:9916-7 (2003) PMID:12914442
